SynGO synapse annotation of Faah
GO-CAM causal activity model. Organism: Rattus norvegicus.
Rationale: Figure 4, 10: immunogold-EM of the hippocampus and amygdala showed FAAH (fatty-acid amide hydrolase) localization to dendritic spines but not presynaptic terminals. Figure 12: immunogold-EM of the cerebellum showed (a minor subpopulation of) FAAH labelled axon terminals that formed synapses on FAAH-negative somata and dendrites. Figure 3: FAAH was not detectable in GABAergic interneurons. Figure 1: FAAH antibody specificity was verified by immunostaining hippocampal sections from FAAH-KO mice. Authors discussed the overall localization of FAAH; "As expected from its structure, FAAH may be located on the cytoplasmic surface of membranes. However, quite unexpectedly, the enzyme was primarily associated with intracellular membranes, including smooth endoplasmic reticulum cisternae and the external surface of the mitochondria, but not with the plasma membrane.". Experimental description: Both mice and rats were used. Assume rat was used in the EM localizations, as the title of the paper states: "Segregation of two endocannabinoid-hydrolyzing enzymes into pre- and postsynaptic compartments in the rat hippocampus, cerebellum and amygdala" antibody: "Two antibodies were used to visualize the distribution of FAAH at the cellular and subcellular levels. Anti-FAAH was raised against FAAH-GST fusion protein, while the anti-FAAH-ΔTM was raised against a native, 6X-His tagged truncation of FAAH. Staining with the two antibodies resulted in identical labelling pattern, as shown in Fig. 1 in the hippocampus. The specificity of the FAAH antibodies was verified by immunostaining hippocampal sections from FAAH-KO mice"
Gene products: Faah

Annotated activities:
1. activity of Faah [electron microscopy, immunodetection assay: PMID 15233753]
   occurs in: presynapse (part of cerebellum) [PMID 15233753]